CRBN: innate immunity interactions
Curated in InnateDB. Organism: Homo sapiens.

CUL4A interacts with CRBN (physical association). affinity chromatography technology, PMID 16964240; affinity chromatography technology, PMID 20223979; affinity chromatography technology, PMID 21145461; anti tag coimmunoprecipitation, epithelial cell, embryonic kidney cell line, PMID 21145461